An enzyme

## Reaction
- 4-methylpentanoyl-CoA + (R)-2-hydroxy-4-methylpentanoate = 4-methylpentanoate + (R)-2-hydroxy-4-methylpentanoyl-CoA

## Reactions in KEGG
- Isocaproyl-CoA + (R)-2-Hydroxyisocaproate <=> Isocaproate + (R)-2-Hydroxyisocaproyl-CoA (R11462)

## Substrates
- 4-methylpentanoyl-CoA; (R)-2-hydroxy-4-methylpentanoate

## Products
- 4-methylpentanoate; (R)-2-hydroxy-4-methylpentanoyl-CoA

Name of this enzyme: (R)-2-hydroxy-4-methylpentanoate CoA-transferase
EC 2.8.3.24
Class: Transferases > Transferring sulfur-containing groups > CoA-transferases
Systematic name: 4-methylpentanoyl-CoA:(R)-2-hydroxy-4-methylpentanoate CoA-transferase
Also called: hadA (gene name)

## Comment
- The enzyme, characterized from the bacterium Peptoclostridium difficile, participates in an L-leucine fermentation pathway. The reaction proceeds via formation of a covalent anhydride intermediate between a conserved aspartate residue and the acyl group of the CoA thioester substrate.

## Orthologs
- (R)-2-hydroxy-4-methylpentanoate CoA-transferase (hadA, K20882)

## History
- EC 2.8.3.24 created 2016

## References
- Kim J et al. Characterization of (R)-2-hydroxyisocaproate dehydrogenase and a family III coenzyme A transferase involved in reduction of L-leucine to isocaproate by Clostridium difficile. Appl Environ Microbiol 72:6062-9 (2006) PMID:16957230
